Compound: Nickel-sirohydrochlorin a,c-diamide
KEGG compound C21511
Also called: Ni-sirohydrochlorin a,c-diamide

Properties
Formula: C42H46N6NiO14
Exact mass: 916.2425
Mol weight: 917.54

Reactions
Nickel-sirohydrochlorin + 2 ATP + 2 L-Glutamine + 2 H2O <=> Nickel-sirohydrochlorin a,c-diamide + 2 ADP + 2 L-Glutamate + 2 Orthophosphate (R11627, EC 6.3.5.12)
ATP + Nickel-sirohydrochlorin a,c-diamide + 3 Reduced acceptor + H2O <=> ADP + Orthophosphate + 15,17(3)-Seco-F430-17(3)-acid + 3 Acceptor (R11628, EC 6.3.3.7)

Pathways
Porphyrin metabolism (map00860)
Metabolic pathways (map01100)
Biosynthesis of secondary metabolites (map01110)
Microbial metabolism in diverse environments (map01120)
Biosynthesis of cofactors (map01240)

Modules
Coenzyme F430 biosynthesis, sirohydrochlorin => coenzyme F430 (M00836)

Cross-references
PubChem: 336445149
